Relations of Homo sapiens RN7SKP271 in Comparative Toxicogenomics Database, through Pathway Commons

RN7SKP271 is affected by aristolochic acid A [PMID 33212167].